RHEA:45816: (S)-lactate + A = pyruvate + AH2

Left side:
- (S)-lactate: CHEBI:16651; formula C3H5O3, charge -1; SMILES C[C@H](O)C(=O)[O-]
- A [hydrogen acceptor]: CHEBI:13193; formula R, charge 0; SMILES *
Right side:
- pyruvate: CHEBI:15361; formula C3H3O3, charge -1; SMILES CC(=O)C(=O)[O-]
- AH2 [hydrogen donor]: CHEBI:17499; formula H2R, charge 0; SMILES [H]*[H]
Reaction SMILES (left to right): C[C@H](O)C(=O)[O-].*>>CC(=O)C(=O)[O-].[H]*[H]
Status: approved, chemically balanced.
Cross-references: EcoCyc L-LACTDEHYDROGFMN-RXN; MetaCyc L-LACTDEHYDROGFMN-RXN

Enzymes curated in Swiss-Prot (112 proteins, 112 organisms):
- Escherichia coli (strain K12): lldD, L-lactate dehydrogenase (P33232; experimental; PMID:18473)
- Acinetobacter baumannii (strain AB0057): lldD, L-lactate dehydrogenase (B7IBS4; by sequence model)
- Acinetobacter baumannii (strain AB307-0294): lldD, L-lactate dehydrogenase (B7H2H0; by sequence model)
- Acinetobacter baumannii (strain ACICU): lldD, L-lactate dehydrogenase (B2I061; by sequence model)
- Acinetobacter baumannii (strain ATCC 17978 / DSM 105126 / CIP 53.77 / LMG 1025 / NCDC KC755 / 5377): lldD, L-lactate dehydrogenase (A3M0X0; by sequence model)
- Acinetobacter baumannii (strain AYE): lldD, L-lactate dehydrogenase (B0V6L1; by sequence model)
- Acinetobacter baumannii (strain SDF): lldD, L-lactate dehydrogenase (B0VND0; by sequence model)
- Acinetobacter baylyi (strain ATCC 33305 / BD413 / ADP1): lldD, L-lactate dehydrogenase (Q6FFS1; by sequence model)
- Actinobacillus pleuropneumoniae serotype 3 (strain JL03): lldD, L-lactate dehydrogenase (B0BTC7; by sequence model)
- Actinobacillus pleuropneumoniae serotype 5b (strain L20): lldD, L-lactate dehydrogenase (A3N3E5; by sequence model)
- Actinobacillus pleuropneumoniae serotype 7 (strain AP76): lldD, L-lactate dehydrogenase (B3GZA5; by sequence model)
- Alcaligenes faecalis: lldD, L-lactate dehydrogenase (Q6WB83; by sequence model)
- Azorhizobium caulinodans (strain ATCC 43989 / DSM 5975 / JCM 20966 / LMG 6465 / NBRC 14845 / NCIMB 13405 / ORS 571): lldD, L-lactate dehydrogenase (A8HTC9; by sequence model)
- Bartonella henselae (strain ATCC 49882 / DSM 28221 / CCUG 30454 / Houston 1) (Rochalimaea henselae): lldD, L-lactate dehydrogenase (Q6G4R2; by sequence model)
- Bartonella quintana (strain Toulouse) (Rochalimaea quintana): lldD, L-lactate dehydrogenase (Q6G0J2; by sequence model)
- Bartonella tribocorum (strain DSM 28219 / CCUG 45778 / CIP 105476 / IBS 506): lldD, L-lactate dehydrogenase (A9IN89; by sequence model)
- Caulobacter sp. (strain K31): lldD, L-lactate dehydrogenase (B0T7X2; by sequence model)
- Caulobacter vibrioides (strain ATCC 19089 / CIP 103742 / CB 15) (Caulobacter crescentus): lldD, L-lactate dehydrogenase (Q9A943; by sequence model)
- Caulobacter vibrioides (strain NA1000 / CB15N) (Caulobacter crescentus): lldD, L-lactate dehydrogenase (B8H3Q5; by sequence model)
- Chromohalobacter israelensis (strain ATCC BAA-138 / DSM 3043 / CIP 106854 / NCIMB 13768 / 1H11) (Chromohalobacter salexigens): lldD, L-lactate dehydrogenase (Q1R0J2; by sequence model)
- Citrobacter koseri (strain ATCC BAA-895 / CDC 4225-83 / SGSC4696): lldD, L-lactate dehydrogenase (A8ARJ1; by sequence model)
- Cronobacter sakazakii (strain ATCC BAA-894) (Enterobacter sakazakii): lldD, L-lactate dehydrogenase (A7MNF6; by sequence model)
- Ectopseudomonas mendocina (strain ymp) (Pseudomonas mendocina): lldD, L-lactate dehydrogenase (A4XYG7; by sequence model)
- Enterobacter sp. (strain 638): lldD, L-lactate dehydrogenase (A4W540; by sequence model)
- Escherichia coli (strain 55989 / EAEC): lldD, L-lactate dehydrogenase (B7L725; by sequence model)
- Escherichia coli (strain ATCC 8739 / DSM 1576 / NBRC 3972 / NCIMB 8545 / WDCM 00012 / Crooks): lldD, L-lactate dehydrogenase (B1IZI5; by sequence model)
- Escherichia coli (strain K12 / DH10B): lldD, L-lactate dehydrogenase (B1X8M0; by sequence model)
- Escherichia coli (strain K12 / MC4100 / BW2952): lldD, L-lactate dehydrogenase (C4ZXJ7; by sequence model)
- Escherichia coli (strain SE11): lldD, L-lactate dehydrogenase (B6I3I4; by sequence model)
- Escherichia coli (strain SMS-3-5 / SECEC): lldD, L-lactate dehydrogenase (B1LK44; by sequence model)
- Escherichia coli (strain UTI89 / UPEC): lldD, L-lactate dehydrogenase (Q1R4Z0; by sequence model)
- Escherichia coli O127:H6 (strain E2348/69 / EPEC): lldD, L-lactate dehydrogenase (B7ULG1; by sequence model)
- Escherichia coli O139:H28 (strain E24377A / ETEC): lldD, L-lactate dehydrogenase (A7ZTF9; by sequence model)
- Escherichia coli O157:H7: lldD, L-lactate dehydrogenase (Q8XDF7; by sequence model)
- Escherichia coli O157:H7 (strain EC4115 / EHEC): lldD, L-lactate dehydrogenase (B5YWA7; by sequence model)
- Escherichia coli O17:K52:H18 (strain UMN026 / ExPEC): lldD, L-lactate dehydrogenase (B7NER0; by sequence model)
- Escherichia coli O1:K1 / APEC: lldD, L-lactate dehydrogenase (A1AHE2; by sequence model)
- Escherichia coli O45:K1 (strain S88 / ExPEC): lldD, L-lactate dehydrogenase (B7MFG9; by sequence model)
- Escherichia coli O6:H1 (strain CFT073 / ATCC 700928 / UPEC): lldD, L-lactate dehydrogenase (Q8FCB1; by sequence model)
- Escherichia coli O6:K15:H31 (strain 536 / UPEC): lldD, L-lactate dehydrogenase (Q0TBK1; by sequence model)
- Escherichia coli O7:K1 (strain IAI39 / ExPEC): lldD, L-lactate dehydrogenase (B7NPB4; by sequence model)
- Escherichia coli O8 (strain IAI1): lldD, L-lactate dehydrogenase (B7M492; by sequence model)
- Escherichia coli O81 (strain ED1a): lldD, L-lactate dehydrogenase (B7N251; by sequence model)
- Escherichia coli O9:H4 (strain HS): lldD, L-lactate dehydrogenase (A8A670; by sequence model)
- Escherichia fergusonii (strain ATCC 35469 / DSM 13698 / CCUG 18766 / IAM 14443 / JCM 21226 / LMG 7866 / NBRC 102419 / NCTC 12128 / CDC 0568-73): lldD, L-lactate dehydrogenase (B7LTL2; by sequence model)
- Gillisella ampelina (strain ATCC BAA-846 / DSM 112012 / S4) (Agrobacterium vitis): lldD, L-lactate dehydrogenase (B9K115; by sequence model)
- Haemophilus ducreyi (strain 35000HP / ATCC 700724): lldD, L-lactate dehydrogenase (Q7VPI9; by sequence model)
- Haemophilus influenzae (strain 86-028NP): lldD, L-lactate dehydrogenase (Q4QJK8; by sequence model)
- Haemophilus influenzae (strain ATCC 51907 / DSM 11121 / KW20 / Rd): lldD, L-lactate dehydrogenase (P46454; by sequence model)
- Haemophilus influenzae (strain PittEE): lldD, L-lactate dehydrogenase (A5UBE3; by sequence model)
- Haemophilus influenzae (strain PittGG): lldD, L-lactate dehydrogenase (A5UFG9; by sequence model)
- Klebsiella pneumoniae subsp. pneumoniae (strain ATCC 700721 / MGH 78578): lldD, L-lactate dehydrogenase (A6TFK0; by sequence model)
- Klebsiella variicola (strain 342) (Klebsiella pneumoniae): lldD, L-lactate dehydrogenase (B5XMV0; by sequence model)
- Mycobacterium tuberculosis (strain ATCC 25618 / H37Rv): lldD, Putative L-lactate dehydrogenase (P9WND5)
- Mycobacterium tuberculosis (strain CDC 1551 / Oshkosh): lldD, Putative L-lactate dehydrogenase (P9WND4)
- Pectobacterium atrosepticum (strain SCRI 1043 / ATCC BAA-672) (Erwinia carotovora subsp. atroseptica): lldD, L-lactate dehydrogenase (Q6DAY3; by sequence model)
- Pseudomonas aeruginosa (strain ATCC 15692 / DSM 22644 / CIP 104116 / JCM 14847 / LMG 12228 / 1C / PRS 101 / PAO1): lldD, L-lactate dehydrogenase (Q9HV37; by sequence model)
- Pseudomonas aeruginosa (strain LESB58): lldD, L-lactate dehydrogenase (B7V1I3; by sequence model)
- Pseudomonas aeruginosa (strain UCBPP-PA14): lldD, L-lactate dehydrogenase (Q02FQ1; by sequence model)
- Pseudomonas entomophila (strain DSM 28517 / CCUG 61470 / CECT 7985 / L48): lldD, L-lactate dehydrogenase (Q1IF69; by sequence model)
- Pseudomonas fluorescens (strain SBW25): lldD, L-lactate dehydrogenase (C3K053; by sequence model)
- Pseudomonas paraeruginosa (strain DSM 24068 / PA7) (Pseudomonas aeruginosa (strain PA7)): lldD, L-lactate dehydrogenase (A6VCM8; by sequence model)
- Pseudomonas putida (strain ATCC 47054 / DSM 6125 / CFBP 8728 / NCIMB 11950 / KT2440): lldD, L-lactate dehydrogenase (Q88DT3; by sequence model)
- Pseudomonas putida (strain ATCC 700007 / DSM 6899 / JCM 31910 / BCRC 17059 / LMG 24140 / F1): lldD, L-lactate dehydrogenase (A5W9B2; by sequence model)
- Pseudomonas putida (strain GB-1): lldD, L-lactate dehydrogenase (B0KIT4; by sequence model)
- Pseudomonas putida (strain W619): lldD, L-lactate dehydrogenase (B1J244; by sequence model)
- Pseudomonas syringae pv. syringae (strain B728a): lldD, L-lactate dehydrogenase (Q4ZY06; by sequence model)
- Salmonella agona (strain SL483): lldD, L-lactate dehydrogenase (B5EXA8; by sequence model)
- Salmonella arizonae (strain ATCC BAA-731 / CDC346-86 / RSK2980): lldD, L-lactate dehydrogenase (A9MLC3; by sequence model)
- Salmonella choleraesuis (strain SC-B67): lldD, L-lactate dehydrogenase (Q57ID8; by sequence model)
- Salmonella dublin (strain CT_02021853): lldD, L-lactate dehydrogenase (B5FLH2; by sequence model)
- Salmonella enteritidis PT4 (strain P125109): lldD, L-lactate dehydrogenase (B5R5C7; by sequence model)
- Salmonella gallinarum (strain 287/91 / NCTC 13346): lldD, L-lactate dehydrogenase (B5RGI4; by sequence model)
- Salmonella heidelberg (strain SL476): lldD, L-lactate dehydrogenase (B4T986; by sequence model)
- Salmonella newport (strain SL254): lldD, L-lactate dehydrogenase (B4SXA4; by sequence model)
- Salmonella paratyphi A (strain AKU_12601): lldD, L-lactate dehydrogenase (B5BHX7; by sequence model)
- Salmonella paratyphi A (strain ATCC 9150 / SARB42): lldD, L-lactate dehydrogenase (Q5PLQ7; by sequence model)
- Salmonella paratyphi B (strain ATCC BAA-1250 / SPB7): lldD, L-lactate dehydrogenase (A9MVJ5; by sequence model)
- Salmonella paratyphi C (strain RKS4594): lldD, L-lactate dehydrogenase (C0Q1T7; by sequence model)
- Salmonella schwarzengrund (strain CVM19633): lldD, L-lactate dehydrogenase (B4TZU7; by sequence model)
- Salmonella typhi: lldD, L-lactate dehydrogenase (Q8Z2E5; by sequence model)
- Salmonella typhimurium (strain LT2 / SGSC1412 / ATCC 700720): lldD, L-lactate dehydrogenase (Q8ZL61; by sequence model)
- Serratia proteamaculans (strain 568): lldD, L-lactate dehydrogenase (A8GIL1; by sequence model)
- Shigella boydii serotype 18 (strain CDC 3083-94 / BS512): lldD, L-lactate dehydrogenase (B2U5C2; by sequence model)
- Shigella boydii serotype 4 (strain Sb227): lldD, L-lactate dehydrogenase (Q31V17; by sequence model)
- Shigella dysenteriae serotype 1 (strain Sd197): lldD, L-lactate dehydrogenase (Q329P9; by sequence model)
- Shigella flexneri: lldD, L-lactate dehydrogenase (Q83PP7; by sequence model)
- Shigella flexneri serotype 5b (strain 8401): lldD, L-lactate dehydrogenase (Q0SYD1; by sequence model)
- Shigella sonnei (strain Ss046): lldD, L-lactate dehydrogenase (Q3YVX0; by sequence model)
- Stenotrophomonas maltophilia (strain K279a): lldD, L-lactate dehydrogenase (B2FIJ0; by sequence model)
- Stenotrophomonas maltophilia (strain R551-3): lldD, L-lactate dehydrogenase (B4SMK1; by sequence model)
- Vibrio cholerae serotype O1 (strain ATCC 39315 / El Tor Inaba N16961): lldD, L-lactate dehydrogenase (Q9KKW6; by sequence model)
- Vibrio cholerae serotype O1 (strain M66-2): lldD, L-lactate dehydrogenase (C3LWP7; by sequence model)
- Vibrio parahaemolyticus serotype O3:K6 (strain RIMD 2210633): lldD, L-lactate dehydrogenase (Q87G18; by sequence model)
- Xanthobacter versatilis: lldD, L-lactate dehydrogenase (A7IMB0; by sequence model)
- Xanthomonas campestris pv. campestris (strain 8004): lldD, L-lactate dehydrogenase (Q4V0H2; by sequence model)
- Xanthomonas campestris pv. campestris (strain ATCC 33913 / DSM 3586 / NCPPB 528 / LMG 568 / P 25): lldD, L-lactate dehydrogenase (Q8PE75; by sequence model)
- Xanthomonas campestris pv. campestris (strain B100): lldD, L-lactate dehydrogenase (B0RLM2; by sequence model)
- Xanthomonas citri pv. citri (strain 306): lldD, L-lactate dehydrogenase (Q8PR33; by sequence model)
- Xanthomonas euvesicatoria pv. vesicatoria (strain 85-10) (Xanthomonas campestris pv. vesicatoria): lldD, L-lactate dehydrogenase (Q3BZH2; by sequence model)
- Xanthomonas oryzae pv. oryzae (strain KACC10331 / KXO85): lldD, L-lactate dehydrogenase (Q5H6Z4; by sequence model)
- Xanthomonas oryzae pv. oryzae (strain MAFF 311018): lldD, L-lactate dehydrogenase (Q2P9K0; by sequence model)
- Xanthomonas oryzae pv. oryzae (strain PXO99A): lldD, L-lactate dehydrogenase (B2SUY3; by sequence model)
- Yersinia pestis: lldD, L-lactate dehydrogenase (Q8ZFV8; by sequence model)
- Yersinia pestis (strain Pestoides F): lldD, L-lactate dehydrogenase (A4TKI4; by sequence model)
- Yersinia pestis bv. Antiqua (strain Angola): lldD, L-lactate dehydrogenase (A9R623; by sequence model)
- Yersinia pestis bv. Antiqua (strain Antiqua): lldD, L-lactate dehydrogenase (Q1C9P0; by sequence model)
- Yersinia pestis bv. Antiqua (strain Nepal516): lldD, L-lactate dehydrogenase (Q1CGZ1; by sequence model)
- Yersinia pseudotuberculosis serotype I (strain IP32953): lldD, L-lactate dehydrogenase (Q66C32; by sequence model)
- Yersinia pseudotuberculosis serotype IB (strain PB1/+): lldD, L-lactate dehydrogenase (B2JZQ1; by sequence model)
- Yersinia pseudotuberculosis serotype O:1b (strain IP 31758): lldD, L-lactate dehydrogenase (A7FJF0; by sequence model)
- Yersinia pseudotuberculosis serotype O:3 (strain YPIII): lldD, L-lactate dehydrogenase (B1JPU0; by sequence model)

Literature: PMID:18473
